Organism: Saccharomyces cerevisiae S288C
EC: 3.4.11.18
Location: Cytoplasmic
General function: Involved in aminopeptidase activity
Specific function: Removes the amino-terminal methionine from nascent proteins

Metabolites:
L-Methionine; water

Gene Ontology:
Function: catalytic activity; hydrolase activity; peptidase activity; peptidase activity, acting on L-amino acid peptides; metallopeptidase activity; metalloexopeptidase activity; exopeptidase activity; aminopeptidase activity
Process: metabolic process; macromolecule metabolic process; cellular process; protein metabolic process; proteolysis

References:
PMID 1569059, PMID 9169871, PMID 9865965, PMID 14562106

Protein: Methionine aminopeptidase 1 (MAP1, YLR244C, UniProt Q01662); also called MAP 1, MetAP 1, Peptidase M 1